Pathway figure: Wnt signaling pathways
Paper: Wnt5a as an Effector of TGFβ in Mammary Development and Cancer. Rosa Serra, et al. J Mammary Gland Biol Neoplasia. ;16(2):157-167. PMC3107509, F1
Text mining of the figure suggests these Homo sapiens genes: WNT5A, WNT1, RHOA, CTNNB1

Caption: Wnt signaling pathways. Wnt signaling can be broadly divided into two categories: canonical, β-catenin dependent signaling and non-canonical, β-catenin independent signaling. The most well characterized of the non-canonical signals are the Planar Cell Polarity (PCP) pathway and Wnt/Ca + 2 pathway. PCP and Wnt/Ca signaling have been shown to regulate cell migration
